Syndecan-1 (gene SDC1, UniProt P18827, HMDBP02143, locus 2p24.1); also called CD138 antigen, SYND1

Organism: Homo sapiens
Type: enzyme
Location: Membrane; Single-pass type I membrane protein
General function: Involved in cytoskeletal protein binding
Specific function: Cell surface proteoglycan that bears both heparan sulfate and chondroitin sulfate and that links the cytoskeleton to the interstitial matrix
Domains: Syndecan (PF01034)

Associated metabolites
Heparan sulfate

Gene Ontology
Component: cell part; membrane
Function: cytoskeletal protein binding; protein binding; binding

References
PMID 15815621, PMID 15489334, PMID 18083107, PMID 19534553, PMID 1339431, PMID 2324102, PMID 15177497, PMID 9050911, PMID 16007225